mir10a (ZFIN:ZDB-MIRNAG-041228-3)
Organism: Danio rerio
Type: Gene Ontology causal activity model

Annotated activities:
- mir10a has no recorded molecular function [GO_REF:0000015]
- mir10a acts causally upstream of or within miRNA-mediated post-transcriptional gene silencing [PMID 26825552]
- mir10a acts causally upstream of or within sprouting angiogenesis [PMID 26825552]
Other statements:
- mir10a has no recorded location [GO_REF:0000015]